Sensory processing of sound

Organism: Homo sapiens
Source: Reactome R-HSA-9659379; GO: sensory perception of sound (GO:0007605)

In mammals, sounds are processed in the cochlea, a spiral-shaped organ in the inner ear (reviewed in Basch et al. 2016, Fettiplace 2017, Koppl and Manley 2019). Low frequency sounds are sensed at the distal end (apex) of the cochlea; high frequency sounds are sensed at the proximal end (base) of the cochlea (reviewed in Dallos 1992, Manley 2018). Sound vibrations are transmitted from the eardrum through the three bones of the inner ear (malleus, incus, stapes) and the oval window of the cochlea to the fluids within the cochlea. Within the organ of Corti in the cochlea there are 3 rows of outer hair cells (OHCs) on the external side of the tunnel of Corti and 1 row of inner hair cells (IHCs) on the internal side (Spoendlin 1967). Each IHC synapses with approximately 20 afferent myelinated type I spiral ganglion neurons and functions as a sensory receptor to convert the energy of sound waves to secretion of glutamate neurotransmitter. Multiple OHCs synapse with each unmyelinated type II afferent neuron and OHCs are also synapsed with efferent medial olivocochlear fibers (Spoendlin 1967). The primary function of OHCs, however, is amplification of organ of Corti motions in response to sound (Ryan and Dallos 1975). Amplification is produced by changes in receptor-potential driven cell length caused by changes in the conformation of the unusual membrane protein prestin (SLC26A5, Zheng et al. 2000).
IHCs and OHCs sense the sonic vibrations by deflection of stereocilia on their apical surfaces (reviewed in Fettiplace et al. 2017, McPherson 2018). The stereocilia are arranged in rows of increasing height, with a stereocilium of one row connected to a stereocilium of another row by a tip link composed of a CDH23 dimer on the taller stereocilium joined at its N-termini to the N-termini of a PCDH15 dimer on the shorter stereocilium. CDH23 is connected to the cytoskeleton of the taller stereocilium via MYO7A (MyoVIIa), USH1C (Harmonin), and USH1G (Sans) (reviewed in Peng et al. 2011, Cosgrove and Zallocchi 2014, Barr-Gillespie 2015, Fettiplace 2017, McGrath et al. 2017, Cunningham and Müller 2019, Ó Maoiléidigh and Ricci 2019, Velez-Ortega and Frolenkov 2019) while PCDH15 on the shorter stereocilium interacts with LHFPL5, an auxiliary subunit of the mechanoelectrical transduction channel (MET channel, also known as the mechanotransduction channel), which contains at least TMC1 or TMC2, TMIE, and the auxiliary subunits LHFPL5 and CIB2 (reviewed in Fettiplace 2016, Qiu and Müller 2018, Corey et al. 2019). Deflection of stereocilia in the direction that increases tension on the tip link causes depolarization of the cell by increasing the open probability of the MET channel, which then transports calcium and potassium into the hair cell according to the gradient of those ions between the scala media (containing endolymph at 154 mM K+ and <1 mM Ca2+) at the apex of the cell and the scala tympani (containing perilymph at 7 mM K+) at the base (reviewed in Fettiplace and Kim 2014). Similarly, compression of the tip link by deflection of the stereocilia in the opposite direction decreases the open probability of the MET channel and causes hyperpolarization of the cell.
Depolarization of IHCs causes opening of voltage-gated calcium channels arrayed in stripes on the basolateral membrane close to ribbon synapses formed between the IHC and the afferent fiber of a myelinated type I spiral ganglion neuron. This results in a localized increase in cytosolic calcium ions which interact with Otoferlin (OTOF) on glutamate-containing synaptic vesicles at the ribbon structure to activate exocytosis of glutamate into the synapse formed with the afferent neuron (reviewed in Wichmann 2015, Pangrsic and Vogl 2018). Ribbon synapses are distinguished by electron-dense ribbon structures projecting from the presynaptic membrane into the cytosol and comprising at least BASSOON, RIBEYE (an isoform of CTBP2), and PICCOLINO (an isoform of PICCOLO). The ribbon structures appear to transiently bind synaptic vesicles and facilitate resupply of synaptic vesicles at active zones to refill the pool of readily releasable vesicles (reviewed in Moser et al. 2006, Moser et al. 2020).
In contrast with IHCs, OHCs mainly function in sound amplification by decreasing up to about 4% in length in response to depolarization caused by opening of the MET channel and increasing in length in response to hyperpolarization caused by channel closing, resulting in alternating compression and decompression between the reticular lamina and the basilar membrane. The changes in the length of the OHC are caused by very rapid (microseconds), voltage-sensitive changes in the conformation of the membrane protein prestin (SLC26A5). Stereociliary ATP2B2 (PMCA2) extrudes calcium ions and basally located KCNQ4 extrudes potassium ions to repolarize the OHC.
OHCs are synapsed with efferent cholinergic medial olivocochlear fibers (reviewed in Fritzsch and Elliott 2017, Fuchs and Lauer 2019). Acetylcholine released at the synapse binds an unusual, nicotine-antagonized, nicotinic receptor comprising CHRNA9 and CHRNA10. Upon binding acetylcholine, CHRNA9:CHRNA10 transports calcium ions into the OHC. The calcium activates SK2 potassium channels (KCNN2) and BK potassium channels (KCNMA1:KCNMB1) which extrude potassium ions, hyperpolarize the OHC, and inhibit activation of the OHC.
Loud sounds can cause a temporary threshold shift (temporary loss of hearing) caused by damage to stereocilia and synapses or permanent threshold shift (permanent loss of hearing) caused by damage or death of hair cells and neurons (reviewed in Kurabi et al. 2017).
Evidence (PubMed): 29917041, 16944206, 26052920, 27565685, 28915323, 1464757, 28484373, 29755320, 24239741, 30291150, 27410728, 30116889, 10821263, 22045002, 24987009, 1110747, 30638948, 31373863, 30082452, 30661717, 26229154, 26188105, 30181353, 27916698, 30251250, 30082454

Parent pathway: Sensory Perception
Contains the pathways:
- Sensory processing of sound by inner hair cells of the cochlea
- Sensory processing of sound by outer hair cells of the cochlea

Participating genes (sub-pathways included) (75): ATP2B1, ATP2B2, BSN, CABP1, CABP2, CACNA1D, CACNA2D2, CACNB2, CAPZA1, CAPZA2, CAPZB, CASK, CDH23, CHRNA10, CHRNA9, CIB2, CLIC5, CTBP2, DNAJC5, EPB41L1, EPB41L3, EPS8, EPS8L2, ESPN, ESPNL, EZR, FSCN2, GRXCR1, GRXCR2, GSN, KCNMA1, KCNMB1, KCNN2, KCNQ4, LHFPL5, LRRC52, MPP1, MSN, MYH9, MYO15A, MYO1C, MYO3A, MYO3B, MYO7A, OTOF, OTOG, OTOGL, PCDH15, PCLO, PJVK, PLS1, RAB3A, RDX, RIPOR2, SLC17A8, SLC26A5, SNAP25, SPTAN1, SPTBN1, STRC, STX1A, SYN1, SYP, TMC1, TMC2, TMIE, TPRN, TRIOBP, TWF1, TWF2, USH1C, USH1G, VAMP2, WHRN, XIRP2